CNOT6 (Homo sapiens): relations recorded in Comparative Toxicogenomics Database
Pathway Commons computed the links between genes from records about chemicals. Many just mean that two genes share a chemical or a treatment in the cited papers.

CNOT6 has its state changed by AQP7 [PMID 11972053, 32406909]; AQP9 [PMID 11972053, 19341753, 32406909]; AS3MT [PMID 28537708, 32406909]; CTSL [PMID 23968587, 32406909]; GSTO1 [PMID 16930657, 32406909]; PNP [PMID 12928150, 19248796, 32406909]; SLCO1B1 [PMID 16479312, 32406909].
CNOT6 is affected by Resveratrol [PMID 23557933]; aristolochic acid A [PMID 33212167]; arsenite(3-) [PMID 32406909]; benzo[a]pyrene [PMID 27901495]; benzo[e]pyrene [PMID 30157460]; butanal [PMID 26079696]; copper(II) sulfate [PMID 19549813]; cyclosporin A [PMID 25562108]; methapyrilene [PMID 30157460]; valproic acid [PMID 23179753, 29154799].
CNOT6 is in a complex with G3BP1.